Candidate Homo sapiens genes, from OCR of the figure and alias matching: MMP3, PTGS2, PTPN11, MMP9, NFKBIA, ALK, MTOR, KDR, TNF, PPARG, IL6, JAK2, JAK1, MMP1, F2, TERT, CDK2, TP53, CTSB, EGFR, HDAC1, CD38, LCK, BCL2, PTK2, SRC, XIAP, HMGCR, PIK3CA, AR, ESR1, MDM2, MAPK3, PIK3R1, MMP2, PIK3CG, GRM5

Caption: Core-compound-core key target-core pathway. In this network, core pathway is represented by a diamond, target genes are represented by circles, components are represented by outer V-shape and herb are represented by Hexagon
Paper: Exploring the mechanism of action of Shuangyang houbitong granules in the treatment of acute pharyngitis based on network pharmacology and molecular docking. Jiying Zhou, et al. Medicine (Baltimore). 2024 Mar 29;103(13). PMC10977574, F9
Pathway figure: Core-compound-core key target-core pathway
